Relations of Homo sapiens ASAH1 in HumanCyc, through Pathway Commons
These relations were computed from reaction records, so a cited paper may support only one of the underlying steps.

ASAH1 catalyses a step that follows the step catalysed by DEGS1; GALC [PMID 2717620, 7601472, 7744740, 7852280, 8281145, 8399327 and 6 more]; GBA1 [PMID 3456607, 7744740, 8889578, 8955159, 10406958, 10781797 and 5 more]; GBA2; GBA3 [PMID 17595169]; LCT [PMID 6790523].
ASAH1 catalyses a step that precedes the step catalysed by CERS3 [PMID 22038835].